MNXR181314: alcohol dehydrogenase [NAD(P)+]

Reaction: (R)-(+)-citronellal + NADPH = NADP(+) + (2E)-geraniol
Not balanced or not checked.
EC numbers: 1.1.1.71 (alcohol dehydrogenase [NAD(P)(+)])

The same reaction in each source database:
- ModelSEED rxn35979 (alcohol dehydrogenase [NAD(P)+]; ALCOHOL-DEHYDROGENASE-NADP+-RXN.c.metaexp.CPD-12885_GERANIOL_NADP_NADPH; alcohol dehydrogenase [NAD(P)]; alcohol:NAD(P)+ oxidoreductase; aldehyde reductase (NADPH/NADH); retinal reductase): NADP + H+ + Geraniol = NADPH + (R)-(+)-Citronellal
